Curated chemical-gene interactions, Comparative Toxicogenomics Database
Organism: Gallus gallus

The compound results in decreased expression of mRNA:
- COQ5, HIPK2, LRRC59, OAZ1, PPP1R3B, SLC15A1, SLC34A2, STK25, TMEM14A, VAPB (PMID 20008804)

The compound results in increased expression of mRNA:
- ANKRD17, AP1S3, CD5, DUSP1, FOS, MSRB1, PRSS3 (PMID 20008804)

Effects on cell and tissue processes:
- the compound affects developmental growth, in Embryo, Nonmammalian (PMID 33571611)
- the compound affects lipid catabolic process, in Embryo, Nonmammalian, Liver (PMID 33571611)
- [the compound affects lipid catabolic process] which results in increased abundance of Malondialdehyde, in Embryo, Nonmammalian, Liver (PMID 33571611)

Compound: carvacrol (MeSH C073316)
